Pathway figure: State of art of neutrophil extracellular traps in protozoan and helminthic infections
Paper: The state of art of neutrophil extracellular traps in protozoan and helminthic infections. César Díaz-Godínez, et al. Biosci Rep. 2019 Jan 31;39(1):BSR20180916. PMC6328873, F1
Text mining of the figure suggests these Homo sapiens genes: CA1, TLR4, TRPM2, IRAK4, MPO

Caption: (A) Leishmania spp. promastigotes activate the PI3K signal pathway. PI3Kγ isoform leads to activation of the ERK pathway that phosphorylates PKC promoting the NADPH oxidase assemble. The NADPH oxidase generates ROS causing oxidative dissociation of the NE from the azurosome complex present in the membrane of azurophilic granules. NE is translocated to the nucleus where this enzyme cleaves the histones promoting chromatin decondensation and NET release. The PI3Kδ isoform probably causes calcium influx through an unknown membrane channel promoting ROS generation from the mitochondrial respiratory chain. ROS lead to the nuclear translocation of NE as mentioned above, or the influx of calcium activates the PAD4 causing histone citrullination and chromatin decondensation. (B) Trypanosoma cruzi trypomastigotes are sensed by the TLR2/4 receptor complex leading to NADPH oxidase assemble via the MyD88/IRAK4/p38 pathway. ROS promote NE translocation to the nucleus from the azurosome complex or activate the TRPM2 channels leading to calcium influx, which activates PAD4. Both pathways converge in the chromatin decondensation and NET release by histone cleavage or histone citrullination, respectively. (C) Entamoeba histolytica trophozoites trigger NETosis dependent on NE activity and extracellular calcium influx but independent of NADPH oxidase-derived ROS. It is likely that other ROS sources could be implicated in NETosis induced by amoebas since exogenous ROS from trophozoites or ROS from the mitochondrial respiratory chain can promote NE translocation, chromatin decondensation, and NET release as described elsewhere. In contrast, the trophozoites cause calcium influx that activates PAD4 promoting protein citrullination. Since PAD4 activity is not necessary for NETs release by amoebas, protein citrullination could be a mechanism of the parasite to evade the anti-microbial action of NETs. (D) The Apicomplexa parasites Eimeria bovis and Neospora caninum are sensed by neutrophils throughout the CD11b receptor, which in turn activates the ERK1/2 signaling pathway. The ERK pathway leads to calcium mobilization from the storages operated calcium entry (SOCE) that promotes NADPH oxidase activation or directly promotes NADPH oxidase assemble by phosphorylation. ROS are generated from this complex and the NE translocation takes place to decondense chromatin for release of NETs.
